Pathway: 1-deoxy-D-xylulose 5-phosphate biosynthesis
Organism: Bacillus cereus (strain AH820)

Class: Metabolic intermediate biosynthesis

Sub-pathway: 1-deoxy-D-xylulose 5-phosphate from D-glyceraldehyde 3-phosphate and pyruvate
Step 1 of 1: 1-deoxy-D-xylulose-5-phosphate synthase, gene dxs (BCAH820_4197), UniProt B7JM28, EC 2.2.1.7
  D-glyceraldehyde 3-phosphate + pyruvate + H(+) = 1-deoxy-D-xylulose 5-phosphate + CO2 [RHEA:12605]
  Cofactors: Mg(2+), thiamine diphosphate
  Function: Catalyzes the acyloin condensation reaction between C atoms 2 and 3 of pyruvate and glyceraldehyde 3-phosphate to yield 1-deoxy-D-xylulose-5-phosphate (DXP).
  Evidence for the pathway: by sequence model
